Increase, Mitochondrial dysfunction leads to Occurrence, Cytoplasmic vacuolization (hepatocyte)
Key event relationship 3155, AOP-Wiki
Upstream event: Increase, Mitochondrial dysfunction
Downstream event: Occurrence, Cytoplasmic vacuolization (hepatocyte)

Part of:
- Phospholipase A2 (LPLA2) inhibitors leading to hepatotoxicity (AOP 130)